MNXR199474: reaction in the MetaNetX namespace

Reaction: a (2Z)-unsaturated long-chain fatty acyl-[acp] (MNXM1562612) + a reduced electron-transfer flavoprotein (MNXM2229) = an oxidized electron-transfer flavoprotein (MNXM53428) + a long-chain fatty acyl-[acyl-carrier protein] (MNXM730372)
Not balanced or not checked.
Compounds:
- a (2Z)-unsaturated long-chain fatty acyl-[acp] (MNXM1562612; metacycM:2Z-Unsaturated-Long-Chain-Fatty-Acyl-ACP), C27H46N3O9PS*3, charge -1, SMILES [*]CCCCCCCCCC/C=C\C(=O)SCCNC(=O)CCNC(=O)[C@H](O)C(C)(C)COP(=O)([O-])OC[C@H](N[*])C([*])=O
- a reduced electron-transfer flavoprotein (MNXM2229; metacycM:ETF-Reduced), C13H13N4O2*, charge 0, SMILES [*]CN1C2=C(C=C(C)C(C)=C2)NC2=C1NC(=O)NC2=O
- an oxidized electron-transfer flavoprotein (MNXM53428; metacycM:ETF-Oxidized), C13H10N4O2*, charge -1, SMILES [*]CN1C2=CC(C)=C(C)C=C2N=C2C(=O)[N-]C(=O)N=C21
- a long-chain fatty acyl-[acyl-carrier protein] (MNXM730372; metacycM:Long-Chain-Acyl-ACPs), C27H48N3O9PS*3, charge -1, SMILES [*]CCCCCCCCCCCCC(=O)SCCNC(=O)CCNC(=O)[C@H](O)C(C)(C)COP(=O)([O-])OC[C@H](N[*])C([*])=O
EC numbers: 1.3.8

The same reaction in each source database:
- MetaCyc RXN-22682: a long-chain fatty acyl-[acyl-carrier protein] + an oxidized electron-transfer flavoprotein + H+ => a (2Z)-unsaturated long-chain fatty acyl-[acp] + a reduced electron-transfer flavoprotein
